Organism: Homo sapiens

Regulation collected from pathway and interaction resources:
RPS6KB1 (Ribosomal protein S6 kinase beta-1) acts on [this gene product] [DOMINO, HPRD, Lit-BM-17, PhosphoPoint, SPIKE; PMID 15589845]
RPS6KB2 (Ribosomal protein S6 kinase beta-2) acts on [this gene product] [HPRD, PhosphoPoint, SPIKE; PMID 15589845]
AR (Androgen receptor) regulates transcription of [this gene product] [DoRothEA-reviews, DoRothEA confidence A; PMID 17721441]
Binding partners, no direction known: KRT20 [HPRD, SPIKE; PMID 16189514]

Intercellular roles and location: intracellular

Target: COASY
Identifier: Q13057
Protein name: Bifunctional coenzyme A synthase